The LMxysn (LMxysn) Family (TC 8.A.200)

Transporter Classification Database family. Class 8: Accessory Factors Involved in Transport; subclass 8.A: Auxiliary transport proteins. 6 transport systems.

8.A.200.1.1  LMxysn_1693 of 177 aas and possibly 2 TMSs, one N-terminal and one (of low hydrophobicity) at residues 110 - 130. See family description for details (Jin et al. 2022).
  Example: LMxysn_1693 of Listeria monocytogenes
  Protein: ARM73328 - ARM73328.1 hypothetical protein LMxysn_1693 - Listeria monocytogenes - 1 TMS

8.A.200.1.2  Uncharacterized protein of 150 aas and 1 N-terminal TMS.
  Example: UP of Enterococcus hirae
  Protein: WP_081128686.1 - hypothetical protein - Enterococcus hirae - 1 TMS

8.A.200.1.3  Uncharacterized protein of 150 aas and 1 N-terminal TMS.
  Example: UP of Enterococcus hirae
  Protein: WP_088775151.1 - hypothetical protein - Enterococcus hirae - 1 TMS

8.A.200.1.4  Uncharacterized protein of 165 aas and 1 N-terminal TMS.
  Example: UP of Enterococcus gilvus
  Protein: WP_221675230.1 - hypothetical protein - Enterococcus gilvus - 1 TMS

8.A.200.1.5  Uncharacterized protein of 165 aas and possibly two TMSs, one N-terminal and one with low hydrophobicity at residues 95 - 115.
  Example: UP of Virgibacillus dakarensis
  Protein: WP_155555556.1 - hypothetical protein - Virgibacillus dakarensis - 1 TMS

8.A.200.1.6  Uncharacterized protein of 144 aas and 1 N-terminal TMS.
  Example: UP of Enterococcus durans
  Protein: WP_167592043.1 - hypothetical protein - Enterococcus durans - 1 TMS